2'-O-methylguanosine
Mus musculus, Comparative Toxicogenomics Database, MeSH C024900

Effects on cell and tissue processes:
- [Podophyllotoxin affects purine nucleoside metabolic process] which results in increased abundance of 2'-O-methylguanosine, in Heart (PMID 39706312)
